One subsystem of yeast-GEM, a genome-scale metabolic model of Saccharomyces cerevisiae S288C, version 9.1.1: 10 reactions and 7 genes.

- H+ + indol-3-ylacetaldehyde + NADH -> NAD + tryptophol in the cytoplasm. aldehyde dehydrogenase (tryptophol, NAD) (EC 1.1.1.-, 1.1.1.1, 1.1.1.284), encoded by ADH5 or SFA1 or ADH1. PMID 12702265. KEGG R02679; MetaNetX MNXR95724.
- H+ + indol-3-ylacetaldehyde + NADH -> NAD + tryptophol in the mitochondrion. aldehyde dehydrogenase (tryptophol, NAD) (EC 1.1.1.1), encoded by ADH4 or ADH3. PMID 12499363. KEGG R02679; MetaNetX MNXR95724.
- formaldehyde + glutathione + NAD -> H+ + NADH + S-formylglutathione in the cytoplasm. formaldehyde dehydrogenase (EC 1.1.1.-, 1.1.1.1, 1.1.1.284), encoded by SFA1. MetaNetX MNXR99236.
- 3-(4-hydroxyphenyl)pyruvate + L-glutamate <-> 2-oxoglutarate + L-tyrosine in the cytoplasm. tyrosine transaminase (EC 2.6.1.39, 2.6.1.57), encoded by ARO8. PMID 9491082, 9491083. KEGG R00734; MetaNetX MNXR105000.
- 3-(4-hydroxyphenyl)pyruvate + L-glutamate -> 2-oxoglutarate + L-tyrosine in the peroxisome. tyrosine transaminase (EC 2.6.1.1), encoded by AAT2. KEGG R00734; MetaNetX MNXR105000.
- H2O + O(4)-phospho-L-tyrosine -> L-tyrosine + phosphate in the cytoplasm. acid phosphatase / phosphotransferase, no gene assigned. MetaNetX MNXR104998. added after the Biolog update (PR #149); rhea:30863;O(4)-phospho-L-tyrosine_P Source
- 3-(4-hydroxyphenyl)pyruvate + oxygen -> CO2 + homogentisate in the cytoplasm. 4-Hydroxyphenylpyruvate:oxygen oxidoreductase (hydroxylating,decarboxylating) (EC 1.13.11.27), no gene assigned. KEGG R02521; MetaNetX MNXR94843. added after the Biolog update (PR #149); rhea:16189;L-tyrosine_N Source
- oxygen + homogentisate -> H+ + 4-maleylacetoacetate in the cytoplasm. Homogentisate:oxygen 1,2-oxidoreductase (decyclizing) (EC 1.13.11.5), no gene assigned. KEGG R02519; MetaNetX MNXR100628. added after the Biolog update (PR #149); rhea:15449;L-tyrosine_N Source
- 4-maleylacetoacetate -> 4-fumarylacetoacetate in the cytoplasm. 4-Maleylacetoacetate cis-trans-isomerase (EC 5.2.1.2), no gene assigned. KEGG R03181; MetaNetX MNXR101325. added after the Biolog update (PR #149); rhea:14817;L-tyrosine_N Source
- H2O + 4-fumarylacetoacetate -> fumarate + H+ + acetoacetate in the cytoplasm. 4-fumarylacetoacetate fumarylhydrolase (EC 3.7.1.2), no gene assigned. KEGG R01364; MetaNetX MNXR99706. added after the Biolog update (PR #149); rhea:10244;L-tyrosine_N Source

Subsystem: Tyrosine metabolism